Reaction: Protein N-phosphohistidine + Galactose <-> Protein histidine + Galactose 6-phosphate (SABIO-RK)
MetaNetX Reaction: MNXR144301

Lactococcus lactis subsp. lactis: protein-Npi-phosphohistidine---D-galactose phosphotransferase (EC 2.7.1.204). Source: Plasmid linkage of the D-tagatose 6-phosphate pathway in Streptococcus lactis: effect on lactose and galactose metabolism (PMID 6294064).
  - Protein N-phosphohistidine + Galactose => Protein histidine + Galactose 6-phosphate
  - Protein N-phosphohistidine + Galactose => Galactose 6-phosphate + Protein histidine
  - Galactose + Protein N-phosphohistidine => Galactose 6-phosphate + Protein histidine
  - Galactose + Protein N-phosphohistidine => Protein histidine + Galactose 6-phosphate
  values for mutant Lac- Gal d, pH 7.2, 25.0 °C: Km(Galactose) 0.018 M, Km(Galactose) 0.007 M, Km(Galactose) 0.02 M